HSBP1 (Homo sapiens): relations recorded in Comparative Toxicogenomics Database
This database curates links between chemicals and genes. Its gene-to-gene pairs are inferred by rule, often only because both genes are linked to the same chemical, so the cited papers may not show a direct effect.

HSBP1 has its expression controlled by NOG [PMID 27188386].
HSBP1 has its state changed by AQP7 [PMID 11972053, 32406909]; AQP9 [PMID 11972053, 19341753, 32406909]; AS3MT [PMID 28537708, 32406909]; CTSL [PMID 23968587, 32406909]; GSTO1 [PMID 16930657, 32406909]; PNP [PMID 12928150, 19248796, 32406909]; SLCO1B1 [PMID 16479312, 32406909].
HSBP1 is affected by 2,3,7,8-tetrachlorodibenzodioxine [PMID 15056799, 33387578, 34747641]; 3-methylcholanthrene [PMID 20348232]; Gold [PMID 25523186]; Resveratrol [PMID 23557933]; all-trans-retinoic acid [PMID 33167477]; aristolochic acid A [PMID 33212167]; arsenite(3-) [PMID 32406909]; benzo[a]pyrene [PMID 26238291, 27901495]; bisphenol A [PMID 26063408, 29275510, 30903817, 33221593, 37664457]; cobalt dichloride [PMID 19376846]; copper(II) sulfate [PMID 19549813]; cyclosporin A [PMID 25562108]; dicrotophos [PMID 28302478]; dorsomorphin [PMID 27188386]; fonofos [PMID 22847954]; hydralazine [PMID 17183730]; indirubin [PMID 15056799]; ivermectin [PMID 32959892]; menadione [PMID 20044591]; methylmercury chloride [PMID 28001369]; parathion [PMID 22847954]; piroxicam [PMID 21858171]; sodium arsenite [PMID 34032870]; terbufos [PMID 22847954]; tert-butyl hydroperoxide [PMID 15336504].
HSBP1 is affected by trichostatin A [PMID 26272509, 27188386]; valproic acid [PMID 17183730, 23179753, 25979313].
HSBP1 is in a complex with AHR; G3BP1.